EC 2.6.1.62: adenosylmethionine--8-amino-7-oxononanoate transaminase

Other names: 7,8-diaminononanoate aminotransferase; 7,8-diamino-pelargonic acid aminotransferase; Adenosylmethionine--8-amino-7-oxononanoate aminotransferase; DAPA aminotransferase
Class: Transferases (EC 2.-.-.-) > Transferring nitrogenous groups (EC 2.6.-.-) > Transaminases (EC 2.6.1.-)
Reaction catalysed:
- (8S)-8-amino-7-oxononanoate + S-adenosyl-L-methionine = S-adenosyl-4-methylsulfanyl-2-oxobutanoate + (7R,8S)-7,8-diammoniononanoate
Rhea reactions: (8S)-8-amino-7-oxononanoate + S-adenosyl-L-methionine = S-adenosyl-4-methylsulfanyl-2-oxobutanoate + (7R,8S)-7,8-diammoniononanoate (RHEA:16861)
Comments:
- S-adenosylhomocysteine can also act as donor.
Cofactors recorded on its proteins: pyridoxal 5'-phosphate (34), [4Fe-4S] cluster (5), [2Fe-2S] cluster (5), Mg(2+) (3)
Pathways recorded on its proteins:
- Cofactor biosynthesis; biotin biosynthesis; 7,8-diaminononanoate from 8-amino-7-oxononanoate (SAM route) (34)
- Cofactor biosynthesis; biotin biosynthesis; biotin from 7,8-diaminononanoate (8)

Swiss-Prot proteins (34 in 34 organisms):
- Anoxybacillus flavithermus (strain DSM 21510 / WK1): bioA (B7GHM5)
- Aquifex aeolicus (strain VF5): bioA (O66557)
- Arabidopsis thaliana (Mouse-ear cress): BIO3-BIO1 (B0F481)
- Aspergillus nidulans (strain FGSC A4 / ATCC 38163 / CBS 112.46 / NRRL 194 / M139) (Emericella nidulans): bioDA (Q5AYI6)
- Bacteroides fragilis (strain 638R): bioB (E1WTS4)
- Bacteroides fragilis (strain ATCC 25285 / DSM 2151 / CCUG 4856 / JCM 11019 / LMG 10263 / NCTC 9343 / Onslow / VPI 2553 / EN-2): bioB (Q5LEY1)
- Bacteroides fragilis (strain YCH46): bioB (Q64VX4)
- Bacteroides helcogenes (strain ATCC 35417 / DSM 20613 / JCM 6297 / CCUG 15421 / P 36-108): bioB (E6SRG2)
- Bacteroides thetaiotaomicron (strain ATCC 29148 / DSM 2079 / JCM 5827 / CCUG 10774 / NCTC 10582 / VPI-5482 / E50): bioB (Q8A7T2)
- Buchnera aphidicola subsp. Acyrthosiphon pisum (strain APS) (Acyrthosiphon pisum symbiotic bacterium): bioA (P57379)
- Buchnera aphidicola subsp. Baizongia pistaciae (strain Bp): bioA (Q89AK4)
- Buchnera aphidicola subsp. Schizaphis graminum (strain Sg): bioA (Q8K9P0)
- Citrobacter freundii: bioA (P13071)
- Corynebacterium glutamicum (strain ATCC 13032 / DSM 20300 / JCM 1318 / BCRC 11384 / CCUG 27702 / LMG 3730 / NBRC 12168 / NCIMB 10025 / NRRL B-2784 / 534): bioA (P46395)
- Escherichia coli (strain K12): bioA (P12995)
- Geobacter sulfurreducens (strain ATCC 51573 / DSM 12127 / PCA): bioA (Q74CT9)
- Haemophilus influenzae (strain ATCC 51907 / DSM 11121 / KW20 / Rd): bioA (P44426)
- Helicobacter pylori (strain ATCC 700392 / 26695) (Campylobacter pylori): bioA (O25627)
- Helicobacter pylori (strain J99 / ATCC 700824) (Campylobacter pylori J99): bioA (Q9ZKM5)
- Lysinibacillus sphaericus (Bacillus sphaericus): bioA (P22805)
- Methanocaldococcus jannaschii (strain ATCC 43067 / DSM 2661 / JAL-1 / JCM 10045 / NBRC 100440) (Methanococcus jannaschii): bioA (Q58696)
- Mycobacterium bovis (strain ATCC BAA-935 / AF2122/97): bioA (P0A4X7)
- Mycobacterium leprae (strain TN): bioA (P45488)
- Mycobacterium tuberculosis (strain ATCC 25618 / H37Rv): bioA (P9WQ81)
- Mycobacterium tuberculosis (strain CDC 1551 / Oshkosh): bioA (P9WQ80)
- Nitratidesulfovibrio vulgaris (strain ATCC 29579 / DSM 644 / CCUG 34227 / NCIMB 8303 / VKM B-1760 / Hildenborough) (Desulfovibrio vulgaris): bioA (Q728P4)
- Oryza sativa subsp. japonica (Rice): BIO3-BIO1 (Q6ZKV8)
- Pseudescherichia vulneris (Escherichia vulneris): bioA (P53656)
- Saccharomyces cerevisiae (strain ATCC 204508 / S288c) (Baker's yeast): BIO3 (P50277)
- Salmonella typhimurium (strain LT2 / SGSC1412 / ATCC 700720): bioA (P12677)
- Serratia marcescens: bioA (P36568)
- Staphylococcus aureus (strain NCTC 8325 / PS 47): bioA (Q2FVJ6)
- Streptomyces coelicolor (strain ATCC BAA-471 / A3(2) / M145): bioA (Q9FCC2)
- Synechococcus elongatus (strain ATCC 33912 / PCC 7942 / FACHB-805) (Anacystis nidulans R2): bioA (Q31SA6)
